Drug: Isoxsuprine hydrochloride (JP19/USP)
KEGG drug D01748
Also called: Duvadilan (TN)

Properties:
Formula: C18H23NO3. HCl
Exact mass: 337.1445
Mol weight: 337.84

Efficacy:
Vasodilator, beta2-Adrenergic receptor agonist

Diseases:
Arteriosclerosis obliterans
Thromboangiitis obliterans; Buerger's disease
Raynaud's disease

Targets:
ADRB2

Pathways of the targets:
Neuroactive ligand-receptor interaction (hsa04080)
Adrenergic signaling in cardiomyocytes (hsa04261)

Interactions:
Drug interaction

Class:
Cardiovascular agent
DG01456  Adrenergic receptor agonist
DG01455  beta-Adrenergic receptor agonist
DG01452  beta2-Adrenergic receptor agonist

Classification:
Anatomical Therapeutic Chemical (ATC) classification > C CARDIOVASCULAR SYSTEM > C04 PERIPHERAL VASODILATORS > C04A PERIPHERAL VASODILATORS > C04AA 2-amino-1-phenylethanol derivatives > C04AA01 Isoxsuprine
Therapeutic category of drugs in Japan > 1  Agents affecting nervous system and sensory organs > 12  Agents affecting peripheral nervous system > 124  Antispasmodics > 1249  Others
Therapeutic category of drugs in Japan > 2  Agents affecting individual organs > 21  Cardiovascular agents > 217  Vasodilators > 2172  Peripheral artery dilators
Drug groups > Cardiovascular agent > DG01456  Adrenergic receptor agonist > DG01455  beta-Adrenergic receptor agonist > DG01452  beta2-Adrenergic receptor agonist > DG00277  Isoxsuprine
Target-based classification of drugs > G Protein-coupled receptors > Rhodopsin family > Adrenaline > ADRB2
Drugs listed in the Japanese Pharmacopoeia > Chemicals

Comment:
Therapeutic category: 1249 2172
ATC code: C04AA01
Chemical structure group: DG00277
Product (DG00277): D01748<JP>

Cross-references:
CAS: 579-56-6
PubChem: 7848811
ChEBI: 31735
LigandBox: D01748
J-GLOBAL: J529.160G
